Reaction: Pyruvate + H+ + NADPH <-> NADP+ + L-Lactate (SABIO-RK)

Bacillus subtilis: L-lactate dehydrogenase (EC 1.1.1.27), ldh (P13714). Source: Metabolic engineering of Bacillus subtilis for ethanol production: lactate dehydrogenase plays a key role in fermentative metabolism (PMID 17586670).
  - NADPH + H+ + Pyruvate => L-Lactate + NADP+; Km(NADPH) 0.000288 M, concentration(Pyruvate) 0.005 M, concentration(NADPH) 0 to 0.0013 M
Homo sapiens: malate dehydrogenase (oxaloacetate-decarboxylating) (NADP+) (EC 1.1.1.40), ME1 (P48163). Source: Purification and properties of cytosolic and mitochondrial malic enzyme isolated  from human brain (PMID 7757881).
  - Pyruvate + H+ + NADPH => L-Lactate + NADP+; tissue brain; activated by Mn2+
Homo sapiens: malate dehydrogenase (oxaloacetate-decarboxylating) (NADP+) (EC 1.1.1.40), ME3 (Q16798). Source: Purification and properties of cytosolic and mitochondrial malic enzyme isolated  from human brain (PMID 7757881).
  - H+ + NADPH + Pyruvate => L-Lactate + NADP+; tissue brain; activated by Mn2+
Pyrococcus furiosus: alcohol dehydrogenase (EC 1.1.1.1), adhA (O73949). Source: Genetic and biochemical characterization of a short-chain alcohol dehydrogenase from the hyperthermophilic archaeon Pyrococcus furiosus (PMID 11358525).
  - Pyruvate + H+ + NADPH => NADP+ + L-Lactate